EC 2.1.2.5, glutamate formimidoyltransferase (SABIO-RK enzyme)
Other names: 5-formimidoyltetrahydrofolate:L-glutamate N-formimidoyltransferase; glutamate formyltransferase; formiminoglutamic acid transferase; formiminoglutamic formiminotransferase; glutamate formiminotransferase
Class: Transferases > Transferring one-carbon groups > Hydroxymethyl-, formyl- and related transferases

Reactions measured:
- L-Glutamate + 5-Formiminotetrahydrofolate <-> 5,6,7,8-Tetrahydrofolate + N-Formimino-L-glutamate
- L-Glutamate + 5-Formyltetrahydrofolate <-> 5,6,7,8-Tetrahydrofolate + N-Formyl-L-glutamate